A biochemical reaction

Equation
ATP + L-Aspartate + tRNA(Asn) <=> AMP + Diphosphate + L-Aspartyl-tRNA(Asn)

Compounds
ATP (C00002, C10H16N5O13P3)
Diphosphate (C00013, H4P2O7)
AMP (C00020, C10H14N5O7P)
L-Aspartate (C00049, C4H7NO4)
tRNA(Asn) (C01637)
L-Aspartyl-tRNA(Asn) (C06113, C14H22NO13PR2(C5H8O6PR)n)

Substrate-product pairs
tRNA(Asn) / L-Aspartyl-tRNA(Asn) (RC00055)
L-Aspartate / L-Aspartyl-tRNA(Asn) (RC00523)

Pathways
Aminoacyl-tRNA biosynthesis (map00970)

Name of this reaction: L-aspartate:tRNAAsp ligase (AMP-forming)
KEGG reaction R03647

Enzymes
aspartate---tRNAAsn ligase (EC 6.1.1.23)

Orthologs
nondiscriminating aspartyl-tRNA synthetase (aspC, aspS, K09759)

Cross-references
RHEA: 18352
